Models Of Respiratory Rhythm Generation In The Pre-Botzinger Complex. I. Bursting Pacemaker Neurons (CellML model, repository ModelEngineering/ExplorerSB)

Publication: PMID 10400966

This CellML model runs in OpenCell and COR to reproduce the published results (Figure 4 A3 where E_L = -57.5 mv). Please note that the model has to be run for a duration of 10000 ms with a step size of 0.01 ms and a high point density of 100000 points/graph. This model represents model 1 from the published paper (which does not include a slow potassium current).
ABSTRACT: A network of oscillatory bursting neurons with excitatory coupling is hypothesized to define the primary kernel for respiratory rhythm generation in the pre-Botzinger complex (pre-BotC) in mammals. Two minimal models of these neurons are proposed. In model 1, bursting arises via fast activation and slow inactivation of a persistent Na+ current INaP-h. In model 2, bursting arises via a fast-activating persistent Na+ current INaP and slow activation of a K+ current IKS. In both models, action potentials are generated via fast Na+ and K+ currents. The two models have few differences in parameters to facilitate a rigorous comparison of the two different burst-generating mechanisms. Both models are consistent with many of the dynamic features of electrophysiological recordings from pre-BotC oscillatory bursting neurons in vitro, including voltage-dependent activity modes (silence, bursting, and beating), a voltage-dependent burst frequency that can vary from 0.05 to >1 Hz, and a decaying spike frequency during bursting. These results are robust and persist across a wide range of parameter values for both models. However, the dynamics of model 1 are more consistent with experimental data in that the burst duration decreases as the baseline membrane potential is depolarized and the model has a relatively flat membrane potential trajectory during the interburst interval. We propose several experimental tests to demonstrate the validity of either model and to differentiate between the two mechanisms.
The complete original paper reference is cited below:
Models of Respiratory Rhythm Generation in the Pre-Botzinger Complex. I. Bursting Pacemaker Neurons, Robert J. Butera, Jr., John Rinzel and Jeffrey C. Smith, 1999, Journal of Neurophysiology, 81, 382-397. PubMed ID: 10400966

Component membrane
  values: V = -50 millivolt, C = 21 picoF, i_app = 0 picoA
  d(V)/dtime = (-(i_NaP + i_Na + i_K + i_L + i_tonic_e) + i_app) / C
Component fast_sodium_current
  values: E_Na = 50 millivolt, g_Na = 28 nanoS
  i_Na = g_Na * m_infinity^3 * (1 - n) * (V - E_Na)
Component fast_sodium_current_m_gate
  values: theta_m = -34 millivolt, sigma_m = -5 millivolt
  m_infinity = 1 / (1 + exp((V - theta_m) / sigma_m))
Component fast_sodium_current_n_gate
  values: n = 0.01, tau_n_max = 10 millisecond, theta_n = -29 millivolt, sigma_n = -4 millivolt
  d(n)/dtime = (n_infinity - n) / tau_n
  n_infinity = 1 / (1 + exp((V - theta_n) / sigma_n))
  tau_n = tau_n_max / cosh((V - theta_n) / (2 * sigma_n))
Component potassium_current
  values: g_K = 11.2 nanoS, E_K = -85 millivolt
  i_K = g_K * n^4 * (V - E_K)
Component potassium_current_n_gate
  values: n = 0.01, tau_n_max = 10 millisecond, theta_n = -29 millivolt, sigma_n = -4 millivolt
  d(n)/dtime = (n_infinity - n) / tau_n
  n_infinity = 1 / (1 + exp((V - theta_n) / sigma_n))
  tau_n = tau_n_max / cosh((V - theta_n) / (2 * sigma_n))
Component persistent_sodium_current
  values: g_NaP = 2.8 nanoS
  i_NaP = g_NaP * m_infinity * h * (V - E_Na)
Component persistent_sodium_current_m_gate
  values: theta_m = -40 millivolt, sigma_m = -6 millivolt
  m_infinity = 1 / (1 + exp((V - theta_m) / sigma_m))
Component persistent_sodium_current_h_gate
  values: h = 0.46, tau_h_max = 10000 millisecond, theta_h = -48 millivolt, sigma_h = 6 millivolt
  d(h)/dtime = (h_infinity - h) / tau_h
  h_infinity = 1 / (1 + exp((V - theta_h) / sigma_h))
  tau_h = tau_h_max / cosh((V - theta_h) / (2 * sigma_h))
Component leakage_current
  values: g_L = 2.8 nanoS, E_L = -57.5 millivolt
  i_L = g_L * (V - E_L)
Component tonic_current
  values: g_tonic_e = 0 nanoS, E_syn_e = 0 millivolt
  i_tonic_e = g_tonic_e * (V - E_syn_e)